Pathway: coenzyme A biosynthesis
Organism: Paracoccus denitrificans (strain Pd 1222)

Class: Cofactor biosynthesis

Sub-pathway: CoA from (R)-pantothenate
Step 1 of 5: Type III pantothenate kinase, gene coaX (Pden_2229), UniProt A1B477, EC 2.7.1.33
  (R)-pantothenate + ATP = (R)-4'-phosphopantothenate + ADP + H(+) [RHEA:16373]
  Cofactors: NH4(+), K(+)
  Location: Cytoplasm
  Function: Catalyzes the phosphorylation of pantothenate (Pan), the first step in CoA biosynthesis.
  Evidence for the pathway: by sequence model
Step 4 of 5: Phosphopantetheine adenylyltransferase, gene coaD (Pden_4476), UniProt A1BAJ6, EC 2.7.7.3
  (R)-4'-phosphopantetheine + ATP + H(+) = 3'-dephospho-CoA + diphosphate [RHEA:19801]
  Cofactors: Mg(2+)
  Location: Cytoplasm
  Evidence for the pathway: by sequence model
